Automatic matches of the figure's words to Homo sapiens gene names (unchecked): MDK, MOK, ALK, NUCLEOLIN, NOTCH2, JAK2, STAT3, STAT1, MEG3

Caption: Structural architecture, multi-receptor signaling, and regulatory landscape of MDK(A) MDK protein structure highlighting the 143 amino acid sequence (∼13–16 kDa) composed of an N-domain and a C-domain connected by a hinge region, with each domain containing three anti-parallel β-strands and stabilized by a total of five disulfide bonds. The cysteine-rich C-terminal domain serves as the primary site for heparin-binding and functional protein interactions.(B) MDK signaling network showing the interaction with diverse receptors including PTPRZ, ALK, and LRP to activate MAPK and PI3K pathways for proliferation; syndecans to regulate AKT and p38 signaling; integrins to induce FAK-Stat1α-mediated invasion; nucleolin to drive K-Ras/Erk cell cycle progression; and Notch2 to facilitate EMT, NF-κB overexpression, and Jak2/Stat3-mediated cell plasticity.(C) Multilevel regulation of MDK expression, featuring transcriptional induction by IFN-γ/STAT1 and Wnt/β-catenin signaling, post-transcriptional repression by miR-1275 and the MEG3 → miR-9-5p axis, and metabolic maintenance by mTORC1-high signaling in stem-like cellular states to foster immune suppression. Created in https://BioRender.com
Paper: Rewiring immunity: Midkine’s emerging role in cancer immune escape and drug resistance. Minakshi Saikia, et al. iScience. 2026 May 15;29(5). PMC13091548, F1
Pathway figure: Rewiring immunity: Midkine’s emerging role in cancer immune escape and drug resistance
